MIR148A: innate immunity interactions
Curated in InnateDB. Organism: Homo sapiens.

EGR1 interacts with MIR148A (physical association; MIR148A dna). chromatin immunoprecipitation assay, lymphocyte, chronic myeloid leukemia cell line, PMID 20811575